Betalain biosynthesis (pathway)

ModelSEED model template for Gram-negative bacteria, version 7. Each reaction is followed by the functional roles that bring it into a model.

UDP-glucose + Betanidin <=> UDP + Gomphrenin-I (rxn13960; conditional)
UDP-glucose + Betanidin <=> UDP + Betanin (rxn14075; conditional)
UDPglucuronate + Betanin <=> UDP + Amaranthin (rxn13970; conditional)
Amaranthin + 1-Feruloyl-D-glucose <=> D-Glucose + Celosianin II (rxn14335; conditional)
Betanin + 1-Feruloyl-D-glucose <=> D-Glucose + Lampranthin II (rxn14211; conditional)